Pathway figure: A hypothetical diagram of the involvement of ATF6 in BMP2-induced osteoblast differentiation
Paper: BMP2 Protein Regulates Osteocalcin Expression via Runx2-mediated Atf6 Gene Transcription. Won-Gu Jang, et al. J Biol Chem. 2012 Jan 6;287(2):905-915. PMC3256879, F8
Automatic matches of the figure's words to Homo sapiens gene names (unchecked): BMP2, ATF6, RUNX2

Caption: A hypothetical diagram of the involvement of ATF6 in BMP2-induced osteoblast differentiation. BMP2 increases Runx2 expression and transactivity through bone morphogenetic protein receptor signals, and Atf6 expression is increased with the enhanced direct binding of Runx2 to the OSE2 motif (ACCACA) of the Atf6 promoter. BMP2 elicits the cleavage of ATF6 from the ER membrane via inducing mild ER stress and induces translocation of ATF6 to the nucleus. The activated ATF6 increases Oc transcription by binding directly to the ATF6-binding element (ACTGCA) of the Oc gene. Finally, the BMP2-Runx2-ATF6-OC signaling pathway elicits osteoblast differentiation and extracellular matrix mineralization. ATFRE, ATF6 response element.
